BMI1: innate immunity interactions
Curated in InnateDB. Organism: Homo sapiens.

- BMI1 physically associates with ACIN1 (physical association). coimmunoprecipitation, epithelial cell, prostate gland, PMID 24457600
- BMI1 physically associates with ACTG1 (physical association). coimmunoprecipitation, epithelial cell, prostate gland, PMID 24457600
- BMI1 physically associates with ACTN1 (physical association). coimmunoprecipitation, epithelial cell, prostate gland, PMID 24457600
- BMI1 physically associates with ADAR (physical association). coimmunoprecipitation, epithelial cell, prostate gland, PMID 24457600
- BMI1 physically associates with ADARB1 (physical association). coimmunoprecipitation, epithelial cell, prostate gland, PMID 24457600
- BMI1 physically associates with AKAP8 (physical association). coimmunoprecipitation, epithelial cell, prostate gland, PMID 24457600
- BMI1 physically associates with APOBEC3F (physical association). coimmunoprecipitation, epithelial cell, prostate gland, PMID 24457600
- BMI1 physically associates with AQR (physical association). coimmunoprecipitation, epithelial cell, prostate gland, PMID 24457600
- BMI1 physically associates with AR (physical association; AR DNA). coimmunoprecipitation, epithelial cell, prostate gland, PMID 24457600
- BMI1 physically associates with ARG1 (physical association). coimmunoprecipitation, epithelial cell, prostate gland, PMID 24457600
- BMI1 physically associates with ATP5B (physical association). coimmunoprecipitation, epithelial cell, prostate gland, PMID 24457600
- BMI1 physically associates with ATP5I (physical association). coimmunoprecipitation, epithelial cell, prostate gland, PMID 24457600
- BMI1 physically associates with ATXN2 (physical association). coimmunoprecipitation, epithelial cell, prostate gland, PMID 24457600
- BMI1 physically associates with ATXN2L (physical association). coimmunoprecipitation, epithelial cell, prostate gland, PMID 24457600
- BMI1 physically associates with BCLAF1 (physical association). coimmunoprecipitation, epithelial cell, prostate gland, PMID 24457600
- BMI1 physically associates with BUD31 (physical association). coimmunoprecipitation, epithelial cell, prostate gland, PMID 24457600
- BMI1 physically associates with C17orf85 (protein ELG) (physical association). coimmunoprecipitation, epithelial cell, prostate gland, PMID 24457600
- BMI1 physically associates with CALM3 (physical association). coimmunoprecipitation, epithelial cell, prostate gland, PMID 24457600
- BMI1 physically associates with CAPRIN1 (physical association). coimmunoprecipitation, epithelial cell, prostate gland, PMID 24457600
- BMI1 physically associates with CAPZB (physical association). coimmunoprecipitation, epithelial cell, prostate gland, PMID 24457600
- BMI1 physically associates with CASC3 (physical association). coimmunoprecipitation, epithelial cell, prostate gland, PMID 24457600
- BMI1 physically associates with CBX2 (physical association). coimmunoprecipitation, epithelial cell, prostate gland, PMID 24457600
- BMI1 physically associates with CBX8 (physical association). coimmunoprecipitation, epithelial cell, prostate gland, PMID 24457600
- BMI1 physically associates with CELF1 (physical association). coimmunoprecipitation, epithelial cell, prostate gland, PMID 24457600
- BMI1 physically associates with CHERP (physical association). coimmunoprecipitation, epithelial cell, prostate gland, PMID 24457600
- BMI1 physically associates with CHTOP (physical association). coimmunoprecipitation, epithelial cell, prostate gland, PMID 24457600
- BMI1 physically associates with CIRBP (physical association). coimmunoprecipitation, epithelial cell, prostate gland, PMID 24457600
- BMI1 physically associates with CIZ1 (physical association). coimmunoprecipitation, epithelial cell, prostate gland, PMID 24457600
- BMI1 physically associates with CNBP (physical association). coimmunoprecipitation, epithelial cell, prostate gland, PMID 24457600
- BMI1 physically associates with CPEB4 (physical association). coimmunoprecipitation, epithelial cell, prostate gland, PMID 24457600
- BMI1 physically associates with CRNKL1 (physical association). coimmunoprecipitation, epithelial cell, prostate gland, PMID 24457600
- BMI1 physically associates with CSDA (YBX3) (physical association). coimmunoprecipitation, epithelial cell, prostate gland, PMID 24457600
- BMI1 physically associates with CSNK2B (physical association). coimmunoprecipitation, epithelial cell, prostate gland, PMID 24457600
- BMI1 physically associates with CSRP2 (physical association). coimmunoprecipitation, epithelial cell, prostate gland, PMID 24457600
- BMI1 physically associates with DAZAP1 (physical association). coimmunoprecipitation, epithelial cell, prostate gland, PMID 24457600
- BMI1 physically associates with DDX39B (physical association). coimmunoprecipitation, epithelial cell, prostate gland, PMID 24457600
- BMI1 physically associates with DKC1 (physical association). coimmunoprecipitation, epithelial cell, prostate gland, PMID 24457600
- BMI1 physically associates with DPF2 (physical association). coimmunoprecipitation, epithelial cell, prostate gland, PMID 24457600
- BMI1 physically associates with DROSHA (physical association). coimmunoprecipitation, epithelial cell, prostate gland, PMID 24457600
- BMI1 physically associates with DUSP14 (physical association). coimmunoprecipitation, epithelial cell, prostate gland, PMID 24457600
- BMI1 physically associates with DYNC1H1 (physical association). coimmunoprecipitation, epithelial cell, prostate gland, PMID 24457600
- BMI1 physically associates with DYNLL1 (DNCL1) (physical association). coimmunoprecipitation, epithelial cell, prostate gland, PMID 24457600
- BMI1 physically associates with EIF4A3 (physical association). coimmunoprecipitation, epithelial cell, prostate gland, PMID 24457600
- BMI1 physically associates with ELAVL1 (physical association). coimmunoprecipitation, epithelial cell, prostate gland, PMID 24457600
- BMI1 physically associates with ELAVL2 (physical association). coimmunoprecipitation, epithelial cell, prostate gland, PMID 24457600
- BMI1 physically associates with ERH (physical association). coimmunoprecipitation, epithelial cell, prostate gland, PMID 24457600
- BMI1 physically associates with ESRP1 (physical association). coimmunoprecipitation, epithelial cell, prostate gland, PMID 24457600
- BMI1 physically associates with EWSR1 (physical association). coimmunoprecipitation, epithelial cell, prostate gland, PMID 24457600
- BMI1 physically associates with EiF2C1 (AGO1) (physical association). coimmunoprecipitation, epithelial cell, prostate gland, PMID 24457600
- BMI1 physically associates with FAM120A (physical association). coimmunoprecipitation, epithelial cell, prostate gland, PMID 24457600
- BMI1 physically associates with FAM208A (physical association). coimmunoprecipitation, epithelial cell, prostate gland, PMID 24457600
- BMI1 physically associates with FAM98A (physical association). coimmunoprecipitation, epithelial cell, prostate gland, PMID 24457600
- BMI1 physically associates with FAM98B (physical association). coimmunoprecipitation, epithelial cell, prostate gland, PMID 24457600
- BMI1 physically associates with FBL (physical association). coimmunoprecipitation, epithelial cell, prostate gland, PMID 24457600
- BMI1 physically associates with FMR1 (physical association). coimmunoprecipitation, epithelial cell, prostate gland, PMID 24457600
- BMI1 physically associates with FXR2 (physical association). coimmunoprecipitation, epithelial cell, prostate gland, PMID 24457600
- BMI1 physically associates with G3BP2 (physical association). coimmunoprecipitation, epithelial cell, prostate gland, PMID 24457600
- BMI1 physically associates with GCN1L1 (physical association). coimmunoprecipitation, epithelial cell, prostate gland, PMID 24457600
- BMI1 physically associates with GEMIN2 (physical association). coimmunoprecipitation, epithelial cell, prostate gland, PMID 24457600
- BMI1 physically associates with GEMIN4 (physical association). coimmunoprecipitation, epithelial cell, prostate gland, PMID 24457600
- BMI1 physically associates with GEMIN5 (physical association). coimmunoprecipitation, epithelial cell, prostate gland, PMID 24457600
- BMI1 physically associates with H1FX (physical association). coimmunoprecipitation, epithelial cell, prostate gland, PMID 24457600
- BMI1 physically associates with H2AFY (physical association). coimmunoprecipitation, epithelial cell, prostate gland, PMID 24457600
- BMI1 physically associates with HELZ (physical association). coimmunoprecipitation, epithelial cell, prostate gland, PMID 24457600
- BMI1 physically associates with HIST1H2AB (physical association). coimmunoprecipitation, epithelial cell, prostate gland, PMID 24457600
- BMI1 physically associates with HIST1H2BB (physical association). coimmunoprecipitation, epithelial cell, prostate gland, PMID 24457600
- BMI1 physically associates with HIST1H2BD (physical association). coimmunoprecipitation, epithelial cell, prostate gland, PMID 24457600
- BMI1 physically associates with HIST1H4H (physical association). coimmunoprecipitation, epithelial cell, prostate gland, PMID 24457600
- BMI1 physically associates with HP1BP3 (physical association). coimmunoprecipitation, epithelial cell, prostate gland, PMID 24457600
- BMI1 physically associates with HSPA1A (physical association; HSPA1A DNA). coimmunoprecipitation, epithelial cell, prostate gland, PMID 24457600
- BMI1 physically associates with ILF2 (physical association). coimmunoprecipitation, epithelial cell, prostate gland, PMID 24457600
- BMI1 physically associates with ILF3 (physical association). coimmunoprecipitation, epithelial cell, prostate gland, PMID 24457600
- BMI1 physically associates with INTS6 (physical association). coimmunoprecipitation, epithelial cell, prostate gland, PMID 24457600
- BMI1 physically associates with KHDRBS1 (physical association). coimmunoprecipitation, epithelial cell, prostate gland, PMID 24457600
- BMI1 physically associates with KHDRBS3 (physical association). coimmunoprecipitation, epithelial cell, prostate gland, PMID 24457600
- BMI1 physically associates with KRR1 (physical association). coimmunoprecipitation, epithelial cell, prostate gland, PMID 24457600
- BMI1 physically associates with MAGOH (physical association). coimmunoprecipitation, epithelial cell, prostate gland, PMID 24457600
- BMI1 physically associates with MEPCE (physical association). coimmunoprecipitation, epithelial cell, prostate gland, PMID 24457600
- BMI1 physically associates with MRM1 (physical association). coimmunoprecipitation, epithelial cell, prostate gland, PMID 24457600
- BMI1 physically associates with MRTO4 (physical association). coimmunoprecipitation, epithelial cell, prostate gland, PMID 24457600
- BMI1 physically associates with MSI2 (physical association). coimmunoprecipitation, epithelial cell, prostate gland, PMID 24457600
- BMI1 physically associates with MYBBP1A (physical association). coimmunoprecipitation, epithelial cell, prostate gland, PMID 24457600
- BMI1 physically associates with MYEF2 (physical association). coimmunoprecipitation, epithelial cell, prostate gland, PMID 24457600
- BMI1 physically associates with NCBP1 (physical association). coimmunoprecipitation, epithelial cell, prostate gland, PMID 24457600
- BMI1 physically associates with NCBP2 (physical association). coimmunoprecipitation, epithelial cell, prostate gland, PMID 24457600
- BMI1 physically associates with NCL (physical association). coimmunoprecipitation, epithelial cell, prostate gland, PMID 24457600
- BMI1 physically associates with NCOA5 (physical association). coimmunoprecipitation, epithelial cell, prostate gland, PMID 24457600
- BMI1 physically associates with NDUFA4 (physical association). coimmunoprecipitation, epithelial cell, prostate gland, PMID 24457600
- BMI1 physically associates with NHP2 (physical association). coimmunoprecipitation, epithelial cell, prostate gland, PMID 24457600
- BMI1 physically associates with NHP2L1 (physical association). coimmunoprecipitation, epithelial cell, prostate gland, PMID 24457600
- BMI1 physically associates with NME1 (physical association). coimmunoprecipitation, epithelial cell, prostate gland, PMID 24457600
- BMI1 physically associates with NME4 (physical association). coimmunoprecipitation, epithelial cell, prostate gland, PMID 24457600
- BMI1 physically associates with NOP10 (physical association). coimmunoprecipitation, epithelial cell, prostate gland, PMID 24457600
- BMI1 physically associates with NUFIP2 (physical association). coimmunoprecipitation, epithelial cell, prostate gland, PMID 24457600
- BMI1 physically associates with NUMA1 (physical association). coimmunoprecipitation, epithelial cell, prostate gland, PMID 24457600
- BMI1 physically associates with P4HB (physical association). coimmunoprecipitation, epithelial cell, prostate gland, PMID 24457600
- BMI1 physically associates with PABPC4 (physical association). coimmunoprecipitation, epithelial cell, prostate gland, PMID 24457600
- BMI1 physically associates with PABPN1 (physical association). coimmunoprecipitation, epithelial cell, prostate gland, PMID 24457600
- BMI1 physically associates with PAIP1 (physical association). coimmunoprecipitation, epithelial cell, prostate gland, PMID 24457600
- BMI1 physically associates with PCNP (physical association). coimmunoprecipitation, epithelial cell, prostate gland, PMID 24457600
- BMI1 physically associates with PGAM5 (physical association). coimmunoprecipitation, epithelial cell, prostate gland, PMID 24457600
- BMI1 physically associates with PHC2 (physical association). coimmunoprecipitation, epithelial cell, prostate gland, PMID 24457600
- BMI1 physically associates with PHC3 (physical association). coimmunoprecipitation, epithelial cell, prostate gland, PMID 24457600
- BMI1 physically associates with PHF5A (physical association). coimmunoprecipitation, epithelial cell, prostate gland, PMID 24457600
- BMI1 physically associates with PKP1 (physical association). coimmunoprecipitation, epithelial cell, prostate gland, PMID 24457600
- BMI1 physically associates with PLEC (physical association). coimmunoprecipitation, epithelial cell, prostate gland, PMID 24457600
- BMI1 physically associates with PLRG1 (physical association). coimmunoprecipitation, epithelial cell, prostate gland, PMID 24457600
- BMI1 physically associates with POTEE (physical association). coimmunoprecipitation, epithelial cell, prostate gland, PMID 24457600
- BMI1 physically associates with PPHLN1 (physical association). coimmunoprecipitation, epithelial cell, prostate gland, PMID 24457600
- BMI1 physically associates with PPIB (physical association). coimmunoprecipitation, epithelial cell, prostate gland, PMID 24457600
- BMI1 physically associates with PPIL1 (physical association). coimmunoprecipitation, epithelial cell, prostate gland, PMID 24457600
- BMI1 physically associates with PRDX4 (physical association). coimmunoprecipitation, epithelial cell, prostate gland, PMID 24457600
- BMI1 physically associates with PRIC285 (HELZ2) (physical association). coimmunoprecipitation, epithelial cell, prostate gland, PMID 24457600
- BMI1 physically associates with PRKRA (physical association). coimmunoprecipitation, epithelial cell, prostate gland, PMID 24457600
- BMI1 physically associates with PRRC2A (physical association). coimmunoprecipitation, epithelial cell, prostate gland, PMID 24457600
- BMI1 physically associates with PTBP1 (physical association). coimmunoprecipitation, epithelial cell, prostate gland, PMID 24457600
- BMI1 physically associates with PTBP3 (physical association). coimmunoprecipitation, epithelial cell, prostate gland, PMID 24457600
- BMI1 physically associates with PTPLAD1 (physical association). coimmunoprecipitation, epithelial cell, prostate gland, PMID 24457600
- BMI1 physically associates with PUM2 (physical association). coimmunoprecipitation, epithelial cell, prostate gland, PMID 24457600
- BMI1 physically associates with PURA (physical association). coimmunoprecipitation, epithelial cell, prostate gland, PMID 24457600
- BMI1 physically associates with PURB (physical association). coimmunoprecipitation, epithelial cell, prostate gland, PMID 24457600
- BMI1 physically associates with PYCR1 (physical association). coimmunoprecipitation, epithelial cell, prostate gland, PMID 24457600
- BMI1 physically associates with RALY (physical association). coimmunoprecipitation, epithelial cell, prostate gland, PMID 24457600
- BMI1 physically associates with RBFOX2 (physical association). coimmunoprecipitation, epithelial cell, prostate gland, PMID 24457600
- BMI1 physically associates with RBM14 (physical association). coimmunoprecipitation, epithelial cell, prostate gland, PMID 24457600
- BMI1 physically associates with REPIN1 (physical association). coimmunoprecipitation, epithelial cell, prostate gland, PMID 24457600
- BMI1 physically associates with RING1 (physical association). coimmunoprecipitation, epithelial cell, prostate gland, PMID 24457600
- BMI1 physically associates with RPLP1 (physical association). coimmunoprecipitation, epithelial cell, prostate gland, PMID 24457600
- BMI1 physically associates with RSRC1 (physical association). coimmunoprecipitation, epithelial cell, prostate gland, PMID 24457600
- BMI1 physically associates with RTCB (C22orf28) (physical association). coimmunoprecipitation, epithelial cell, prostate gland, PMID 24457600
- BMI1 physically associates with RUVBL2 (physical association). coimmunoprecipitation, epithelial cell, prostate gland, PMID 24457600
- BMI1 physically associates with RYBP (physical association). coimmunoprecipitation, epithelial cell, prostate gland, PMID 24457600
- BMI1 physically associates with SAFB2 (physical association). coimmunoprecipitation, epithelial cell, prostate gland, PMID 24457600
- BMI1 physically associates with SAP18 (physical association). coimmunoprecipitation, epithelial cell, prostate gland, PMID 24457600
- BMI1 physically associates with SART3 (physical association). coimmunoprecipitation, epithelial cell, prostate gland, PMID 24457600
- BMI1 physically associates with SCAF11 (physical association). coimmunoprecipitation, epithelial cell, prostate gland, PMID 24457600
- BMI1 physically associates with SCMH1 (physical association). coimmunoprecipitation, epithelial cell, prostate gland, PMID 24457600
- BMI1 physically associates with SERPINB12 (physical association). coimmunoprecipitation, epithelial cell, prostate gland, PMID 24457600
- BMI1 physically associates with SKIV2L2 (physical association). coimmunoprecipitation, epithelial cell, prostate gland, PMID 24457600
- BMI1 physically associates with SLC25A11 (physical association). coimmunoprecipitation, epithelial cell, prostate gland, PMID 24457600
- BMI1 physically associates with SLTM (physical association). coimmunoprecipitation, epithelial cell, prostate gland, PMID 24457600
- BMI1 physically associates with SMARCA4 (physical association). coimmunoprecipitation, epithelial cell, prostate gland, PMID 24457600
- BMI1 physically associates with SMU1 (physical association). coimmunoprecipitation, epithelial cell, prostate gland, PMID 24457600
- BMI1 physically associates with SNW1 (physical association). coimmunoprecipitation, epithelial cell, prostate gland, PMID 24457600
- BMI1 physically associates with SON (physical association). coimmunoprecipitation, epithelial cell, prostate gland, PMID 24457600
- BMI1 physically associates with SPEN (physical association). coimmunoprecipitation, epithelial cell, prostate gland, PMID 24457600
- BMI1 physically associates with SRP14 (physical association). coimmunoprecipitation, epithelial cell, prostate gland, PMID 24457600
- BMI1 physically associates with SRP9 (physical association). coimmunoprecipitation, epithelial cell, prostate gland, PMID 24457600
- BMI1 physically associates with SRPK2 (physical association). coimmunoprecipitation, epithelial cell, prostate gland, PMID 24457600
- BMI1 physically associates with SRRT (physical association). coimmunoprecipitation, epithelial cell, prostate gland, PMID 24457600
- BMI1 physically associates with SSB (physical association). coimmunoprecipitation, epithelial cell, prostate gland, PMID 24457600
- BMI1 physically associates with SSR4 (physical association). coimmunoprecipitation, epithelial cell, prostate gland, PMID 24457600
- BMI1 physically associates with STAU2 (physical association). coimmunoprecipitation, epithelial cell, prostate gland, PMID 24457600
- BMI1 physically associates with STRAP (physical association). coimmunoprecipitation, epithelial cell, prostate gland, PMID 24457600
- BMI1 physically associates with STRBP (physical association). coimmunoprecipitation, epithelial cell, prostate gland, PMID 24457600
- BMI1 physically associates with SUGP1 (physical association). coimmunoprecipitation, epithelial cell, prostate gland, PMID 24457600
- BMI1 physically associates with SUPT6H (physical association). coimmunoprecipitation, epithelial cell, prostate gland, PMID 24457600
- BMI1 physically associates with TAF15 (physical association). coimmunoprecipitation, epithelial cell, prostate gland, PMID 24457600
- BMI1 physically associates with TARDBP (physical association). coimmunoprecipitation, epithelial cell, prostate gland, PMID 24457600
- BMI1 physically associates with TDRD1 (physical association). coimmunoprecipitation, epithelial cell, prostate gland, PMID 24457600
- BMI1 physically associates with THRAP3 (physical association). coimmunoprecipitation, epithelial cell, prostate gland, PMID 24457600
- BMI1 physically associates with TNRC6B (physical association). coimmunoprecipitation, epithelial cell, prostate gland, PMID 24457600
- BMI1 physically associates with TRA2A (physical association). coimmunoprecipitation, epithelial cell, prostate gland, PMID 24457600
- BMI1 physically associates with TRAF4 (physical association). coimmunoprecipitation, epithelial cell, prostate gland, PMID 24457600
- BMI1 physically associates with TRIM25 (physical association). coimmunoprecipitation, epithelial cell, prostate gland, PMID 24457600
- BMI1 physically associates with TRIM28 (physical association). coimmunoprecipitation, epithelial cell, prostate gland, PMID 24457600
- BMI1 physically associates with UBAP2L (physical association). coimmunoprecipitation, epithelial cell, prostate gland, PMID 24457600
- BMI1 physically associates with UBL5 (physical association). coimmunoprecipitation, epithelial cell, prostate gland, PMID 24457600
- BMI1 physically associates with UPF1 (physical association). coimmunoprecipitation, epithelial cell, prostate gland, PMID 24457600
- BMI1 physically associates with WDR12 (physical association). coimmunoprecipitation, epithelial cell, prostate gland, PMID 24457600
- BMI1 physically associates with WDR33 (physical association). coimmunoprecipitation, epithelial cell, prostate gland, PMID 24457600
- BMI1 physically associates with WDR5 (physical association). coimmunoprecipitation, epithelial cell, prostate gland, PMID 24457600
- BMI1 physically associates with XRN2 (physical association). coimmunoprecipitation, epithelial cell, prostate gland, PMID 24457600
- BMI1 physically associates with YAF2 (physical association). coimmunoprecipitation, epithelial cell, prostate gland, PMID 24457600
- BMI1 physically associates with YBX1 (physical association). coimmunoprecipitation, epithelial cell, prostate gland, PMID 24457600
- BMI1 physically associates with YTHDF2 (physical association). coimmunoprecipitation, epithelial cell, prostate gland, PMID 24457600
- BMI1 physically associates with YTHDF3 (physical association). coimmunoprecipitation, epithelial cell, prostate gland, PMID 24457600
- BMI1 physically associates with YY1 (physical association). coimmunoprecipitation, epithelial cell, prostate gland, PMID 24457600
- BMI1 physically associates with ZC3HAV1 (physical association). coimmunoprecipitation, epithelial cell, prostate gland, PMID 24457600
- BMI1 physically associates with ZFR (physical association). coimmunoprecipitation, epithelial cell, prostate gland, PMID 24457600
- BMI1 physically associates with ZNF326 (physical association). coimmunoprecipitation, epithelial cell, prostate gland, PMID 24457600
- BMI1 physically associates with ZNF385B (physical association). coimmunoprecipitation, epithelial cell, prostate gland, PMID 24457600
- BMI1 physically associates with ZNF638 (physical association). coimmunoprecipitation, epithelial cell, prostate gland, PMID 24457600
- BMI1 physically associates with ZNF787 (physical association). coimmunoprecipitation, epithelial cell, prostate gland, PMID 24457600
- EED physically associates with BMI1 (physical association). anti bait coimmunoprecipitation, epithelial cell, prostate gland, PMID 24457600
- RNF2 (RING1B) physically associates with BMI1 (physical association). anti bait coimmunoprecipitation, epithelial cell, prostate gland, PMID 24457600